Pectin degradation in Salmonella heidelberg (strain SL476)

Class: Glycan metabolism

Sub-pathway: 2-dehydro-3-deoxy-D-gluconate from pectin
Step 4 of 5: 4-deoxy-L-threo-5-hexosulose-uronate ketol-isomerase, gene kduI (SeHA_C3234), UniProt B4TGS4, EC 5.3.1.17
  5-dehydro-4-deoxy-D-glucuronate = 3-deoxy-D-glycero-2,5-hexodiulosonate [RHEA:23896]
  Cofactors: Zn(2+)
  Function: Catalyzes the isomerization of 5-dehydro-4-deoxy-D-glucuronate to 3-deoxy-D-glycero-2,5-hexodiulosonate.
  Evidence for the pathway: by sequence model
